Organism: Desulfotalea psychrophila (strain LSv54 / DSM 12343)

Sub-pathway: 7,8-dihydroneopterin triphosphate from GTP
Step 1 of 1: GTP cyclohydrolase FolE2, gene folE2 (DP1611), UniProt Q6AMT5, EC 3.5.4.16
  GTP + H2O = 7,8-dihydroneopterin 3'-triphosphate + formate + H(+) [RHEA:17473]
  Function: Converts GTP to 7,8-dihydroneopterin triphosphate.
  Evidence for the pathway: by sequence model

Pathway: 7,8-dihydroneopterin triphosphate biosynthesis (cofactor biosynthesis) in Desulfotalea psychrophila (strain LSv54 / DSM 12343).
